Fructose catabolic process (Mouse)
GO-CAM causal activity model. Organism: Mus musculus.
Sourced from: gomodel:R-HSA-70350
Gene products: Aldh1a1, Aldh1a7, Aldob, Glyctk, Khk

Steps, upstream to downstream:
1. ketohexokinase activity, enabled by Khk [direct assay: PMID 29533924]
   occurs in: cytosol [PMID 26851500]
   part of: fructose catabolic process [PMID 23813872, PMID 4343087]
   provides input for step 2 (Aldob fructose-1-phosphate aldolase activity)

2. fructose-1-phosphate aldolase activity, enabled by Aldob [mutant phenotype: PMID 29533924]
   occurs in: cytosol [PMID 32733884]
   part of: fructose catabolic process [PMID 29533924, PMID 4343087]
   provides input for step 4 (Aldh1a1 aldehyde dehydrogenase (NAD+) activity); step 3 (Aldh1a7 aldehyde dehydrogenase (NAD+) activity)

3. aldehyde dehydrogenase (NAD+) activity, enabled by Aldh1a7 [sequence orthology: PMID 23444097]
   occurs in: cytosol
   part of: fructose catabolic process [PMID 29414685, PMID 4343087]
   provides input for step 5 (Glyctk glycerate kinase activity)

4. aldehyde dehydrogenase (NAD+) activity, enabled by Aldh1a1 [sequence orthology: PMID 23444097]
   occurs in: cytosol
   part of: fructose catabolic process [PMID 29414685, PMID 4343087]
   provides input for step 5 (Glyctk glycerate kinase activity)

5. glycerate kinase activity, enabled by Glyctk [sequence orthology: PMID 31837836, PMID 6252205]
   occurs in: cytosol [PMID 6252205]
   part of: fructose catabolic process [PMID 29414685]